Regulon: AglR regulon
Organism: Loktanella vestfoldensis SKA53
Source: RegPrecise 3
Regulator type: Transcription factor
Regulation mode: repressor
Size: 8 genes in 2 operons
Method: comparative genomics reconstruction; positions are relative to the first gene's start codon
Biological process: Alpha-glucosides utilization
Effector: Alpha-glucoside; Maltose; Sucrose; Trehalose
Regulator family: LacI
Regulator locus tag: SKA53_03274
Regulog: AglR - Rhodobacterales

Regulated operons:
Operon aglR-RSP_2874-glk
  Site: GTACCAAAGCGCTTTGGATG at -121 (score 6.2)
  aglR (SKA53_03274): Transcriptional regulator of alpha-glucoside utilization, LacI family
  RSP_2874 (SKA53_03269): Beta-glucosidase (EC 3.2.1.21)
  glk (SKA53_03264): Glucokinase (EC 2.7.1.2)
Operon aglE-aglF-aglG-aglA-aglK
  Site: CATCCAAAGCGCTTTGGTAC at -112 (score 6.2)
  aglE (SKA53_03279): Alpha-glucoside ABC transporter periplasmic sugar-binding protein
  aglF (SKA53_03284): Alpha-glucoside ABC transporter permease protein
  aglG (SKA53_03289): Alpha-glucoside ABC transporter permease protein
  aglA (SKA53_03294): Alpha-glucosidase AglA
  aglK (SKA53_03299): Alpha-glucoside ABC transporter ATP-binding protein
